3-Hydroxy-Terminated-DNAs (cpd22020) in ModelSEED biochemistry

formula C5H8O6PR2, charge -1; SMILES *OP(=O)([O-])OC[C@H]1O[C@@H](*)C[C@@H]1O

Synonyms: a 3'-hydroxy terminated DNA; a [DNA]-3'-hydroxyl

MetaCyc 3-Hydroxy-Terminated-DNAs

Formed in:
- H2O + DNA-N <=> H+ + 3-Hydroxy-Terminated-DNAs + 5-Phospho-terminated-DNAs (rxn17819, EC 3.1.21.7)
- H2O + an alpha-deoxyadenosine in DNA <=> H+ + 3-Hydroxy-Terminated-DNAs + a 5'-alpha-deoxyadenosine-5-phosphate-[DNA] (rxn59637)
- H2O + a [DNA]-nucleotide-3'-phosphoglycolate <=> H+ + 2-Phosphoglycolate + 3-Hydroxy-Terminated-DNAs (rxn59728)
- H2O + a [DNA]-nucleotide-3'-phosphoglycolaldehyde <=> H+ + 3-Hydroxy-Terminated-DNAs + glycolaldehyde phosphate (rxn59791)
- H2O + DNA-containing-abasic-Sites <=> H+ + 3-Hydroxy-Terminated-DNAs + a 5'-deoxyribose-5-phosphate-[DNA] (rxn59883)
- H2O + a DNA-3'-deoxyribose-5-phosphate <=> H+ + 3-Hydroxy-Terminated-DNAs + DEOXY-RIBOSE-5P (rxn60555)
- H2O + 3-Prime-Phosphate-Terminated-DNAs <=> Phosphate + 3-Hydroxy-Terminated-DNAs (rxn60648)
- H2O + 3-Hydroxy-Terminated-DNAs <=> 3-Hydroxy-Terminated-DNAs + Deoxy-Ribonucleoside-Monophosphates (rxn60846)
Consumed in:
- 3-Hydroxy-Terminated-DNAs + G-5-prime-PP-5-prime-DNA <=> H+ + GMP + DNA-N (rxn40549)
- ADP + 3-Hydroxy-Terminated-DNAs + 5-Phospho-terminated-DNAs <=> Phosphate + AMP + DNA-N (rxn42642, EC 6.5.1.7)
- NAD + 3-Hydroxy-Terminated-DNAs + 5-Phospho-terminated-DNAs <=> AMP + H+ + Nicotinamide ribonucleotide + DNA-N (rxn42778, EC 6.5.1.2, 6.5.1.6)
- ATP + 3-Hydroxy-Terminated-DNAs + 5-Phospho-terminated-DNAs <=> PPi + AMP + DNA-N (rxn44587, EC 6.5.1.1)
- GTP + 3-Hydroxy-Terminated-DNAs + 5-Phospho-terminated-DNAs <=> PPi + GMP + DNA-N (rxn47612)
- 3-Hydroxy-Terminated-DNAs + A-5-prime-PP-5-prime-DNA <=> AMP + 2 H+ + DNA-N (rxn47647)